7-N-[(5S)-5-amino-5-carboxypentyl]formamidino-7-deazaguanosine(15) in tRNA (cpd43026) in ModelSEED biochemistry

Formed in:
- L-Lysine + 7-cyano-7-carbaguanosine(15) in tRNA <=> 7-N-[(5S)-5-amino-5-carboxypentyl]formamidino-7-deazaguanosine(15) in tRNA (rxn55421)
Consumed in:
- S-Adenosyl-L-methionine + 7-N-[(5S)-5-amino-5-carboxypentyl]formamidino-7-deazaguanosine(15) in tRNA <=> L-Methionine + 2 H+ + delta1-Piperideine-6-L-carboxylate + 5'-Deoxyadenosine + archaeosine(15) in tRNA (rxn55422)